Regulator: BRWD1 (bromodomain and WD repeat domain containing 1)
Species: Homo sapiens
Database: CollecTRI2
Regulator class: candidate transcription cofactor
Content: signed links from curated resources and from text mining of abstracts (ExTRI2); counts in brackets are statements of an increase or a decrease

Activated targets (1):
- UCP1 (uncoupling protein 1): ExTRI2; PMID 30387133

Repressed targets (2):
- KMT2E (lysine methyltransferase 2E (inactive)): ExTRI2; PMID 25547156
- CASP3 (caspase 3): ExTRI2; PMID 30536307
